Enzyme: (d)CMP kinase
EC 2.7.4.25
Class: Transferases > Transferring phosphorus-containing groups > Phosphotransferases with a phosphate group as acceptor
Systematic name: ATP:(d)CMP phosphotransferase
Also called: cmk (gene name); prokaryotic cytidylate kinase; deoxycytidylate kinase (misleading); dCMP kinase (misleading); deoxycytidine monophosphokinase (misleading)

## Reaction
* ATP + (d)CMP = ADP + (d)CDP

## Reactions in KEGG
* ATP + CMP <=> ADP + CDP (R00512)
* ATP + dCMP <=> ADP + dCDP (R01665)

## Substrates
* ATP; dCMP

## Products
* ADP; dCDP

## Pathways
* Pyrimidine metabolism (map00240)
* Metabolic pathways (map01100)

## Comment
* The prokaryotic cytidine monophosphate kinase specifically phosphorylates CMP (or dCMP), using ATP as the preferred phosphoryl donor. Unlike EC 2.7.4.14, a eukaryotic enzyme that phosphorylates UMP and CMP with similar efficiency, the prokaryotic enzyme phosphorylates UMP with very low rates, and this function is catalysed in prokaryotes by EC 2.7.4.22, UMP kinase. The enzyme phosphorylates dCMP nearly as well as it does CMP [1].

## Orthologs
* pantoate ligase / CMP/dCMP kinase (panC-cmk, K13799)
* CMP/dCMP kinase (cmk, K00945): E. coli cmk

## History
* EC 2.7.4.25 created 2011

## References
* Bertrand T et al. Sugar specificity of bacterial CMP kinases as revealed by crystal structures and  mutagenesis of Escherichia coli enzyme. J Mol Biol 315:1099-110 (2002) PMID:11827479
* Thum C et al. The Rv1712 Locus from Mycobacterium tuberculosis H37Rv codes for a functional CMP kinase that preferentially phosphorylates dCMP. J Bacteriol 191:2884-7 (2009) PMID:19181797
